A drug

[Properties]
  Formula: C21H31NO4
  Exact mass: 361.2253
  Mol weight: 361.47

[Efficacy]
  Analgesic (narcotic), Opioid receptor agonist

[Targets]
  OPRM1

[Pathways of the targets]
  Neuroactive ligand-receptor interaction (hsa04080)
  Morphine addiction (hsa05032)

[Class]
  Neuropsychiatric agent
  DG01564  Opioid receptor agonist
  DG01563  mu-Opioid receptor agonist
  Analgesic
  DG01984  Opioid analgesics

This drug is Furethidine (INN).
KEGG drug D12682

[Classification]
  Drug groups > Neuropsychiatric agent > DG01564  Opioid receptor agonist > DG01563  mu-Opioid receptor agonist
  Drug groups > Analgesic > DG01984  Opioid analgesics
  Target-based classification of drugs > G Protein-coupled receptors > Rhodopsin family > Opioid > OPRM1
  Narcotics and psychotropics in Japan [br08308.html] > Narcotics by Control Act Article 2 Table 1 (76 substances)

[Comment]
  Phenylpiperidine derivative

[Cross-references]
  CAS: 2385-81-1
  PubChem: 497621095
